Subunit: HDAC5
Organism: Homo sapiens

Complexes listed under this subunit:
- Q05BX2 x2, HDAC5 [PDB; PDB:8q9p]
- BCL6-HDAC5 complex: BCL6, HDAC5 [CORUM, Compleat; PMID 11929873]